rob regulon
Escherichia coli K-12 MG1655, CoryneRegNet 7

Regulator gene: b4396, DNA-binding transcriptional dual regulator Rob

Activated targets (25):
Operon starting at b3035
  - ygiC (b3038), peptide--spermidine ligase YgiC: experimental (RegulonDB)
  - ygiB (b3037), DUF1190 domain-containing protein YgiB: experimental (RegulonDB)
  - tolC (b3035), outer membrane channel TolC: site ATGGCACGTAACGCCAACCT, experimental (RegulonDB)
  - ygiA (b3036): experimental (RegulonDB)
- acnA (b1276), aconitate hydratase 1: site CTCTTTTATCAATTTGGGTT, experimental (RegulonDB)
Operon starting at b0850
  - rimK (b0852), ribosomal protein S6 modification protein: experimental (RegulonDB)
  - nfsA (b0851), NADPH-dependent nitro/quinone reductase NfsA: experimental (RegulonDB)
  - ybjN (b0853), protein YbjN: experimental (RegulonDB)
  - ybjC (b0850), DUF1418 domain-containing protein YbjC: site AAAGCTATAACTGTTAAACA, experimental (RegulonDB)
- nfsB (b0578), NAD(P)H-dependent nitroreductase NfsB: site AAGCGAGAAAAATGCGCTAT, experimental (RegulonDB)
- acrZ (b0762), multidrug efflux pump accessory protein AcrZ: site ACCGCACAAAAGGGGAGTGC, experimental (RegulonDB)
- sodA (b3908), superoxide dismutase (Mn): site ACGGCATTGATAATCATTTT, experimental (RegulonDB)
- zwf (b1852), NADP(+)-dependent glucose-6-phosphate dehydrogenase: site CTTATCCACCCGTGCGATTA, experimental (RegulonDB)
- ldtB (b0819), L,D-transpeptidase LdtB: experimental (RegulonDB)
Operon starting at b1530
  - marR (b1530), DNA-binding transcriptional repressor MarR: site ATTTAGCAAAACGTGGCATC, experimental (RegulonDB)
  - marA (b1531), DNA-binding transcriptional dual regulator MarA: experimental (RegulonDB)
  - marB (b1532), multiple antibiotic resistance protein MarB: experimental (RegulonDB)
Operon starting at b0463
  - acrB (b0462), multidrug efflux pump RND permease AcrB: experimental (RegulonDB)
  - acrA (b0463), multidrug efflux pump membrane fusion lipoprotein AcrA: experimental (RegulonDB)
- aldA (b1415), aldehyde dehydrogenase A: site GTCGCTCGTTACGTTAAAAA, experimental (RegulonDB)
Operon starting at b1612
  - fumC (b1611), fumarase C: site TGTTTGGTCTTTCGTGCCAT, experimental (RegulonDB)
- inaA (b2237), putative lipopolysaccharide kinase InaA: site ATCTTAATGAAACGTGTCGT, experimental (RegulonDB)
- nfo (b2159), endonuclease IV: site ATCGCATAAACCACTACATC, experimental (RegulonDB)
- mltF (b2558), membrane-bound lytic murein transglycosylase F: experimental (RegulonDB)
- aslB (b3800), putative anaerobic sulfatase maturation enzyme AslB: experimental (RegulonDB)

Repressed targets (1):
- rob (b4396), DNA-binding transcriptional dual regulator Rob: site ATAGCATTTTTTGCTGTTTT, experimental (RegulonDB)
